EC 6.3.4.4: adenylosuccinate synthase (BRENDA) (part 5 of 5)
Reaction: GTP + IMP + L-aspartate = GDP + phosphate + N6-(1,2-dicarboxyethyl)-AMP

pH optimum:
- 6 (assay at); Methanocaldococcus jannaschii [Mehrotra 2007]
- 6.2 (mutant Q224E); Escherichia coli [Wang 1997b]
- 6.3-6.8; Leishmania donovani [Spector 1979]
- 6.5-7.4; Azotobacter vinelandii, Homo sapiens [Markham 1977, Van der Weyden 1974]
- 6.6 (broad); Oryctolagus cuniculus [Muirhead 1974]
- 6.6-7; Oryctolagus cuniculus [Fischer 1978]
- 6.8; Rattus norvegicus [Ogawa 1977]
- 6.8-7; Rattus norvegicus [Matsuda 1980]
- 7; Dictyostelium discoideum, Saccharomyces cerevisiae [Jahngen 1984, Ryzhova 1998]
- 7.5; Plasmodium falciparum [Jayalakshmi 2002]
- 7.7; Escherichia coli [Honzatko 1999c]
- 7.7 (wild-type); Escherichia coli [Wang 1997b]
- 7.7-8.7; Leishmania donovani [Stayton 1983]
- 7.8; Zea mays, Escherichia coli [Walters 1997, Wang 1998]
- 8; Saccharomyces cerevisiae [Lipps 1999]

pH range:
- 5.2-8; Escherichia coli [Wang 1998]
- 5.5-8.5 (50% of maximal activity at pH 5.5 and 8.5); Rattus norvegicus [Ogawa 1977]
- 5.8-8.8; Plasmodium falciparum [Jayalakshmi 2002]
- 6-10; Saccharomyces cerevisiae [Lipps 1999]
- 6-8 (50% of maximal activity at pH 6.0 and 8.0); Azotobacter vinelandii [Markham 1977]

Temperature optimum:
- 35 °C; Saccharomyces cerevisiae [Ryzhova 1998]
- 37 °C; Dictyostelium discoideum [Jahngen 1984]
- 70 °C (asasy at); Methanocaldococcus jannaschii [Mehrotra 2007]

pI:
- 5.9 (acidic isoenzyme); Rattus norvegicus [Honzatko 1999a]
- 7 (calculated from amino acid sequence); Mus musculus [Honore 2008]
- 8.7 (calculated from sequence); Sus scrofa [Li 2007]
- 8.9 (basic isoenzyme); Rattus norvegicus [Honzatko 1999a]
- 8.9 (most abundant isozyme); Mus musculus [Honzatko 1999a]

pH stability:
- 7 (most stable at pH 7.0 in phosphate buffer); Rattus norvegicus [Matsuda 1980]

Thermal stability:
- 65-90 °C (thermal unfolding of AdSS exhibits a melting temperature of 85°C with the process being only partially reversible, the half life of inactivation is 340 min, 150 min, 110 min, 60 min, 30 min and 15 min at 65, 70, 75, 80, 85 and 90°C, respectively); Methanocaldococcus jannaschii [Mehrotra 2008]

Stability:
- at 1.5 M urea the enzyme dissociates to form monomers and further increase in urea concentration causes unfolding of this species; Plasmodium falciparum [Mehrotra 2012]
- completely destroyed by freezing; Oryctolagus cuniculus [Muirhead 1974]
- GTP and IMP stabilize the dimeric structure; Escherichia coli [Kang 1996]
- purified enzyme is not stable, loses its activity within weeks; Saccharomyces cerevisiae [Lipps 1999]
- requires presence of dithiothreitol during the entire course of purification for activity; Plasmodium falciparum [Jayalakshmi 2002]

Storage:
- -20°C, or 0°C, rapid loss of enzyme activity in dilute solution; Rattus norvegicus [Matsuda 1980]
- -20°C, remains stable for months; Saccharomyces cerevisiae [Lipps 1999]
- -20°C, stable without any decrease in activity for at least 6 months; Methanocaldococcus jannaschii [Mehrotra 2007]
- -70°C, stable for more than 2 years; Dictyostelium discoideum [Wiesmuller 1991]
- 4°C, glycerol and EDTA stabilizes enzyme activity during storage, stable for at least 3 weeks; Plasmodium falciparum [Jayalakshmi 2002]

Organic solvents:
- guanidine-HCl (dramatic loss in secondary structure above 4 M guanidine-HCl with complete loss in secondary structure at 5 M guanidine-HCl); Methanocaldococcus jannaschii [Mehrotra 2008]

Crystal structure:
- analysis of high-resolution vibrational spectral fingerprints of each substrate and intermediate. The bound IMP is distorted toward its N1-deprotonated form even in the absence of any other ligands. Specific interactions between GTP and active-site amino acid residues result in large Raman shifts and contribute substantially to intrinsic binding energy. When both IMP and GTP are simultaneously bound, IMP is converted into an intermediate 6-phosphoryl inosine 5'-monophosphate. The intermediate complex is stable upon binding of the third ligand, L-aspartae analogue hadaicin. In the absence of hadaicin, 6-phosphoryl inosine 5'-monophosphate is quickly released from ADSS, is unstable in solution, and converts back into IMP. Hadaicin allosterically stabilizes ADSS through local conformational rearrangements; Methanocaldococcus jannaschii [Karnawat 2016]
- crystal structure of guanine nucleotide complexes of adenylosuccinate synthetase; Escherichia coli [Poland 1996c]
- crystal structure of the enzyme complexed with GDP, IMP hadacidin, NO3-, and Mg2+; Escherichia coli [Poland 1996a, Poland 1996b]
- crystal structure of unligated enzyme; Escherichia coli [Silva 1995]
- crystals grown by the method of hanging drops; Escherichia coli [Hou 2002]
- crystals grown by the method of hanging drops, space group P4(#)2(1)2, a = b = 69.93, c = 198.49; Mus musculus [Iancu 2001]
- crystals grown by the method of hanging drops, space group P4(3)2(1)2, unit cell parameters a = b = 70.24 A, c = 199.14 A; Mus musculus [Iancu 2002]
- entrapment of 6-thiophosphoryl-IMP in the active site of crystalline adenylosuccinate synthetase from Escherichia coli; Escherichia coli [Poland 1997]
- enzyme-hydantocidin complex at 2.6 A resolution; Ocimum basilicum [Fonne-Pfister 1996]
- hanging drop method, GDP-2'-deoxy-6-phosphoryl-IMP complex; Mus musculus [Iancu 2006]
- hanging drop method, GDP-2'-deoxy-6-phosphoryl-IMP-hadacidin complex; Escherichia coli [Iancu 2006]
- hanging drop vapor diffusion method, using 0.1 M bis-Tris propane pH 8, 0.2 M sodium bromide, 17% (w/v) polyethylene glycol 3350; Cryptococcus neoformans [Blundell 2013]
- sitting-drop vapour-diffusion method. Crystal belong to the trigonal space group P3(2)12, with unit-cell parameters a = b = 57.2, c = 107.9 A. There is a single molecule in the asymmetric unit; Pyrococcus horikoshii [Wang 2011]
- space group C222(1), cell parameters a = 91.58 A, b = 117.12 A, c = 80.42A; Plasmodium falciparum [Eaazhisai 2004]
- space group I23, cell constants a = b = c = 212.76 A; Arabidopsis thaliana [Prade 2000]
- space group P4(1)2(1)2, cell constants a = b = 151.44 A, c = 91.94A; Triticum aestivum [Prade 2000]

Cloning:
- Adss1 gene, transient transfection into Rattus norvegicus primary cardiomyocytes, cotransfection into CV1 fibroblasts; Mus musculus [Lewis 1999]
- cDNA; Dictyostelium discoideum [Honzatko 1999a]
- cDNA expressed in Escherichia coli; Triticum aestivum, Arabidopsis thaliana [Prade 2000]
- cloned into the temperature-inducible, high-copy-number plasmid vector, pMOB45. Upon temperature induction, cells containing this plasmid produce adenylosuccinate synthetase at approximately 40times the wild-type level; Escherichia coli [Bass 1987]
- expressed in Escherichia coli BL21 (DE3); Mus musculus, Plasmodium falciparum [Borza 2003, Eaazhisai 2004]
- expressed in Escherichia coli BL21 (DE3) cells; Methanocaldococcus jannaschii [Mehrotra 2008]
- expressed in Escherichia coli BL21(DE3) cells; Plasmodium falciparum [Mehrotra 2012]
- expressed in Escherichia coli BL21(DE3)pLysS cells; Cryptococcus neoformans [Blundell 2013]
- expression in Escherichia coli; Plasmodium falciparum, Pyrococcus horikoshii [Mehrotra 2010, Wang 2011]
- expression in Escherichia coli BL21; Methanocaldococcus jannaschii [Mehrotra 2007]
- expression in Escherichia coli. The archaeal adenylosuccinate synthetase has a significant number of substitutions in residues that are conserved in all other homologous enzymes from bacteria to man. Despite theses differences the purA-like archaeal gene seems to be normally expressed and its product functions in vivo in bacteria, since it complements an Escherichia coli purA auxotroph; Pyrococcus sp. [Bouyoub 1996]
- gene ADE12; Saccharomyces cerevisiae [Honzatko 1999b]
- gene ade2; Schizosaccharomyces pombe [Honzatko 1999a]
- gene Adss1, quantitative RT-PCR analysis; Mus musculus, Rattus norvegicus [Wen 2002]
- hyperexpressed in Escherichia coli BL21 (DE3), complementation of purA mutant strain H1238; Plasmodium falciparum [Jayalakshmi 2002]
- mouse muscle gene AdSS1 and mouse nonmuscle gene AdSS2; Mus musculus [Honzatko 1999a]
- overexpressed; Saccharomyces cerevisiae [Lipps 1999]
- overexpressed in Escherichia coli BL21 (DE3); Mus musculus [Iancu 2001]
- overexpression in COS-7 cells; Homo sapiens [Sun 2005]
- purA gene; Acidithiobacillus ferrooxidans, Haemophilus influenzae, Bacillus subtilis, Escherichia coli [Honzatko 1999a, Wang 1998]
- purA gene overexpressed in strain H1238; Escherichia coli [Honzatko 1999a]
- the archaeal adenylosuccinate synthase has a significant number of substitutions in residues that are conserved in all other homologous enzymes from bacteria to human. In Escherichia coli, the conserved residues are essential for catalytic activity and/or for the folded structure of the homodimer. Despite these drastic differences, the purA-like archaeal gene is normally expressed and its product functions in vivo in bacteria, since it complements an Escherichia coli purA auxotroph; Pyrococcus sp. [Bouyoub 1996]

Purification:
- ammonium sulfate precipitation, anion exchange chromatography, and gel filtration; Plasmodium falciparum [Mehrotra 2012]
- HisTrap column chromatography and Superdex 200 gel filtration; Cryptococcus neoformans [Blundell 2013]
- mutant enzymes R303L, R304L, and R305L; Escherichia coli [Wang 1995]
- partial; Dictyostelium discoideum, Homo sapiens [Jahngen 1984, Van der Weyden 1974]
- recombinant enzyme; Mus musculus, Homo sapiens [Borza 2003, Sun 2005]
- recombinant protein; Plasmodium falciparum [Jayalakshmi 2002]
- wild-type and mutant enzymes; Escherichia coli [Gorrell 2002]

Application:
- agriculture (target of herbicides); Saccharomyces cerevisiae [Lipps 1999]
- medicine (enzymes of the salvage pathway are good targets for anti-parasitic drugs); Plasmodium falciparum [Eaazhisai 2004]
- medicine (genetic variation of inosine triphosphatase causing an accumulation of inosine triphosphate protects patients against ribavirin-induced anemia during treatment for chronic hepatitis C infection. ITP can be used for ATP biosynthesis via adenylosuccinate synthase in place of guanosine triphosphate. With ribavirin challenge, erythrocyte ATP reduction is more severe in the wild-type inosine triphosphatase ITPA genotype than in the hemolysis protective ITPA genotype. The alleviation of ATP reduction by the hemolysis protective ITPA genotype is canceled by the adenylosuccinate synthase inhibitor 6-mercaptoethanol); Homo sapiens [Hitomi 2011]
- medicine (most parasitic protozoa lack the de novo purine biosynthetic pathway and rely exclusively on the salvage pathway for their purine biosynthetic pathway, enzymes of the salvage pathway are candidate drug targets); Plasmodium falciparum [Jayalakshmi 2002]
- medicine (target of drugs); Saccharomyces cerevisiae [Lipps 1999]
- medicine (the adenylosuccinate synthase gene is not associated with susceptibility for schizophrenia); Homo sapiens [Zhang 2008]
- synthesis (expression of mutant P242N in an inosine-producing strain results in an approximately 4.66fold increase in inosine production, to 0.41 g/L, in minimal medium without hypoxanthine accumulation); Bacillus subtilis [Wang 2016]

Names used:
- adenosylsuccinate synthase; Saccharomyces cerevisiae [Lipps 1999]
- adenosylsuccinate synthetase; Escherichia coli, Rattus norvegicus, Mus musculus [Honzatko 1999a, Honzatko 1999c, Wang 1998, Wen 2002]
- adenylo-succinate synthetase; Aspergillus nidulans [Oestreicher 2008]
- Adenylosuccinate synthetase; Acidithiobacillus ferrooxidans, Pyrococcus sp., Haemophilus influenzae, Bacillus subtilis, Mus musculus, Homo sapiens, Triticum aestivum, Oryctolagus cuniculus, Zea mays, Arabidopsis thaliana, Dictyostelium discoideum, Schizosaccharomyces pombe, Leishmania donovani, Azotobacter vinelandii, Trypanosoma cruzi, Methanocaldococcus jannaschii, Saccharomyces cerevisiae, Escherichia coli, Rattus norvegicus, Plasmodium falciparum, Helianthus annuus, Echinochloa crus-galli, Amaranthus retroflexus, Avena fatua, Setaria faberi, Alopecurus myosuroides, Ipomoea hederacea, Abutilon theophrasti, Cryptococcus neoformans, Pyrococcus horikoshii [Honzatko 1999a, Honzatko 1999b, Honzatko 1999c, Lee 1999, Ryzhova 1998, Hou 1999, Iancu 2001, Iancu 2002, Gorrell 2002, Borza 2003, Wen 2002, Prade 2000, Eaazhisai 2004, Schmitzer 2000, Jayalakshmi 2002, Pimkin 2008, Mehrotra 2008, Honore 2008, Blundell 2013, Vemparala 2011, Mehrotra 2012]
- adenylosuccinate synthetase 1; Mus musculus [Miller 2009]
- AdSS; Triticum aestivum, Arabidopsis thaliana, Plasmodium falciparum, Homo sapiens, Methanocaldococcus jannaschii, Pyrococcus horikoshii, Cryptococcus neoformans, Escherichia coli, Bacillus subtilis, Oryza sativa [Prade 2000, Eaazhisai 2004, Jayalakshmi 2002, Zhang 2008, Mehrotra 2008, Wang 2011, Blundell 2013, Mehrotra 2007, Vemparala 2011, Mehrotra 2012, Nomura 2014]
- AdSS1; Sus scrofa, Mus musculus [Li 2007, Miller 2009]
- AdSS1 (basic isozyme); Mus musculus [Borza 2003]
- AdSS2; Sus scrofa [Li 2007]
- AdSS2 (acidic isozyme); Mus musculus [Borza 2003]
- AdSSL1; Homo sapiens [Sun 2005]
- AMPSase; Acidithiobacillus ferrooxidans, Pyrococcus sp., Haemophilus influenzae, Bacillus subtilis, Mus musculus, Escherichia coli, Homo sapiens, Rattus norvegicus, Triticum aestivum, Oryctolagus cuniculus, Zea mays, Arabidopsis thaliana, Dictyostelium discoideum, Schizosaccharomyces pombe, Leishmania donovani, Azotobacter vinelandii, Trypanosoma cruzi, Methanocaldococcus jannaschii, Saccharomyces cerevisiae [Honzatko 1999a, Honzatko 1999b, Wang 1998]
- AMPsS; Escherichia coli [Pimkin 2008]
- Arabdss; Arabidopsis thaliana [Prade 2000]
- AS-synthetase; Saccharomyces cerevisiae [Ryzhova 1998]
- ASS; Aspergillus nidulans [Oestreicher 2008]
- mouse muscle synthetase; Mus musculus [Iancu 2001]
- PfAdSS; Plasmodium falciparum [Eaazhisai 2004, Raman 2004]
- purA; Pyrococcus sp., Methanocaldococcus jannaschii, Bacillus subtilis [Bouyoub 1996, Karnawat 2016, Wang 2016]
- Wheatadss; Triticum aestivum [Prade 2000]

References:
[Bass 1987] Bass, M.B.; Fromm, H.J.; Stayton, M.M. Overproduction, purification, and characterization of adenylosuccinate synthetase from Escherichia coli (1987), Arch. Biochem. Biophys., 256, 335-342.
[Jahngen 1984] Jahngen, E.G.E.; Rossomando, E.F. Adenylosuccinate synthetase from Dictyostelium discoideum: effects of hadacidin analogs and binding of [14C]hadacidin (1984), Arch. Biochem. Biophys., 229, 145-154.
[Stayton 1983] Stayton, M.M.; Rudolph, F.B.; Fromm, H.J. Regulation, genetics, and properties of adenylosuccinate synthetase (1983), Curr. Top. Cell. Regul., 22, 103-141.
[Matsuda 1980] Matsuda, Y.; Shimura, K.; Shiraki, H.; Nakagawa, H. Purification and properties of adenylosuccinate synthetase from Yoshida sarcoma ascites tumor cells (1980), Biochim. Biophys. Acta, 616, 340-350.
[Spector 1979] Spector, T.; Jones, T.E.; Elion, G.B. Specificity of adenylosuccinate synthetase and adenylosuccinate lyase from Leishmania donovani. Selective amination of an antiprotozoal agent (1979), J. Biol. Chem., 254, 8422-8426.
[Fischer 1978] Fischer, H.E.; Muirhead, K.M.; Bishop, S.H. Adenylosuccinate synthetase (rabbit muscle, heart, and liver) (1978), Methods Enzymol., 51, 207-213.
[Markham 1977] Markham, G.D.; Reed, G.H. Adenylosuccinate synthetase from Azotobacter vinelandii: purification, properties and steady-state kinetics (1977), Arch. Biochem. Biophys., 184, 24-35.
[Ogawa 1977] Ogawa, H.; Shiraki, H.; Matsuda, Y.; Kakiuchi, K.; Nakagawa, H. Purification, crystallization, and properties of adenylosuccinate synthetase from rat skeletal muscle (1977), J. Biochem., 81, 859-869.
[Van der Weyden 1974] Van der Weyden, M.B.; Kelly, W.N. Human adenylosuccinate synthetase. Partial purification, kinetic and regulatory properties of the enzyme from placenta (1974), J. Biol. Chem., 249, 7282-7289.
[Muirhead 1974] Muirhead, K.M.; Bishop, S.H. Purification of adenylosuccinate synthetase from rabbit skeletal muscle (1974), J. Biol. Chem., 249, 459-464.
[Fonne-Pfister 1996] Fonne-Pfister, R.; Chemla, P.; Ward, E.; Girardet, M.; Kreuz, K.E.; Honzatko, R.B.; Fromm, H.J.; Schär, H.P.; Grutter, M.G.; Cowan-Jacob, S.W. The mode of action and the structure of a herbicide in the complex with its target: binding of activated hydantocidin to the feedback regulation site of adenylosuccinate synthetase (1996), Proc. Natl. Acad. Sci. USA, 93, 9431-9436.
[Wiesmuller 1991] Wiesmuller, L.; Wittbrodt, J.; Noegel, A.A.; Schleicher, M. Purification and cDNA-derived sequence of adenylosuccinate synthetase from Dictyostelium discoideum (1991), J. Biol. Chem., 266, 2480-2485.
[Silva 1995] Silva, M.M.; Poland, B.W.; Hoffman, C.R.; Fromm, H.J.; Honzatko, R.B. Refined crystal structure of unligated adenylosuccinate synthetase from Escherichia coli (1995), J. Mol. Biol., 254, 431-446.
[Poland 1996a] Poland, B.W.; Fromm, H.J.; Honzatko, R.B. Crystal structures of adenylosuccinate synthetase from Escherichia coli complexed with GDP, IMP hadacidin, NO3-, and Mg2+ (1996), J. Mol. Biol., 264, 1013-1027.
[Poland 1996b] Poland, B.W.; Lee, S.F.; Subramanian, M.V.; Siehl, D.L.; Anderson, R.J.; Fromm, H.J.; Honzatko, R.B. Refined crystal structure of adenylsuccinate synthetase from Escherichia coli complexed with hydantocidin 5'-phosphate, GDP, HPO42-, Mg2+, and hadacidin (1996), Biochemistry, 35, 15753-15759.
[Poland 1997] Poland, B.W.; Bruns, C.; Fromm, H.J.; Honzatko, R.B. Entrapment of 6-thiophosphoryl-IMP in the active site of crystalline adenylosuccinate synthetase from Escherichia coli (1997), J. Biol. Chem., 272, 15200-15205.
[Kang 1996] Kang, C.; Kim, S.; Fromm, H.J. Subunit complementation of Escherichia coli adenylosuccinate synthetase (1996), J. Biol. Chem., 271, 29722-29728.
[Wang 1995] Wang, W.; Poland, B.W.; Honzatko, R.B.; Fromm, H.J. Identification of arginine residues in the putative L-aspartate binding site of Escherichia coli adenylosuccinate synthetase (1995), J. Biol. Chem., 270, 13160-13168.
[Poland 1996c] Poland, B.W.; Hou, Z.; Bruns, C.; Fromm, H.J.; Honzatko, R.B. Refined crystal structures of guanine nucleotide complexes of adenylosuccinate synthetase from Escherichia coli (1996), J. Biol. Chem., 271, 15407-15413.
[Wang 1997b] Wang, W.; Hou, Z.; Honzatko, R.B.; Fromm, H.J. Relationship of the conserved residues in the IMP binding site to substrate recognition and catalysis in Escherichia coli adenylosuccinate synthetase (1997), J. Biol. Chem., 272, 16911-16916.
[Walters 1997] Walters, E.W.; Lee, S.F.; Niderman, T.; Bernasconi, P.; Subramanian, M.V.; Siehl, D.L. Adenylosuccinate synthetase from maize. Purification, properties, and mechanism of inhibition by 5'-phosphohydantocidin (1997), Plant Physiol., 114, 549-555.
[Honzatko 1999a] Honzatko, R.B.; Stayton, M.M.; Fromm, H.J. Adenylosuccinate synthetase: Recent developments (1999), Adv. Enzymol. Relat. Areas Mol. Biol., 73, 57-102.
[Honzatko 1999b] Honzatko, R.B.; Stayton, M.M.; Fromm, H.J. Adenylosuccinate synthetase: Recent developments (1999), Adv. Enzymol. Relat. Areas Mol. Biol., 73; 57-102, ix-x.
[Honzatko 1999c] Honzatko, R.B.; Fromm, H.J. Structure-function studies of adenylosuccinate synthetase from Escherichia coli (1999), Arch. Biochem. Biophys., 370, 1-8.
[Lipps 1999] Lipps, G.; Krauss, G. Adenylosuccinate synthase from Saccharomyces cerevisiae: homologous overexpression, purification and characterization of the recombinant protein (1999), Biochem. J., 341, 537-543.
[Lee 1999] Lee, P.; Gorrell, A.; Fromm, H.J.; Colman, R.F. Implication of arginine-131 and arginine-303 in the substrate site of adenylosuccinate synthetase of Escherichia coli by affinity labeling with 6-(4-bromo-2,3-dioxobutyl)thioadenosine 5'-monophosphate (1999), Biochemistry, 38, 5754-5763.
[Ryzhova 1998] Ryzhova, T.A.; Andreichuk, Y.V.; Domkin, V.D. Adenylosuccinate synthetase of the yeast Saccharomyces cerevisiae: purification and properties (1998), Biochemistry, 63, 650-656.
[Wang 1998] Wang, W.; Gorrell, A.; Hou, Z.; Honzatko, R.B.; Fromm, H.J. Ambiguities in mapping the active site of a conformationally dynamic enzyme by directed mutation. Role of dynamics in structure-function correlations in Escherichia coli adenylosuccinate synthetase (1998), J. Biol. Chem., 273, 16000-16004.
[Lewis 1999] Lewis, A.L.; Xia, Y.; Datta, S.K.; McMillin, J.; Kellems, R.E. Combinatorial interactions regulate cardiac expression of the murine adenylosuccinate synthetase 1 gene (1999), J. Biol. Chem., 274, 14188-14197.
[Hou 1999] Hou, Z.; Cashel, M.; Fromm, H.J.; Honzatko, R.B. Effectors of the stringent response target the active site of Escherichia coli adenylosuccinate synthetase (1999), J. Biol. Chem., 274, 17505-17510.
[Iancu 2001] Iancu, C.V.; Borza, T.; Choe, J.Y.; Fromm, H.J.; Honzatko, R.B. Recombinant mouse muscle adenylosuccinate synthetase: overexpression, kinetics, and crystal structure (2001), J. Biol. Chem., 276, 42146-42152.
[Iancu 2002] Iancu, C.V.; Borza, T.; Fromm, H.J.; Honzatko, R.B. Feedback inhibition and product complexes of recombinant mouse muscle adenylosuccinate synthetase (2002), J. Biol. Chem., 277, 40536-40543.
[Hou 2002] Hou, Z.; Wang, W.; Fromm, H.J.; Honzatko, R.B. IMP alone organizes the active site of adenylosuccinate synthetase from Escherichia coli (2002), J. Biol. Chem., 277, 5970-5976.
[Gorrell 2002] Gorrell, A.; Wang, W.; Underbakke, E.; Hou, Z.; Honzatko, R.B.; Fromm, H.J. Determinants of L-L-aspartate and IMP recognition in Escherichia coli adenylosuccinate synthetase (2002), J. Biol. Chem., 277, 8817-8821.
[Borza 2003] Borza, T.; Iancu, C.V.; Pike, E.; Honzatko, R.B.; Fromm, H.J. Variations in the response of mouse isozymes of adenylosuccinate synthetase to inhibitors of physiological relevance (2003), J. Biol. Chem., 278, 6673-6679.
[Wen 2002] Wen, H.Y.; Xia, Y.; Young, M.E.; Taegtmeyer, H.; Kellems, R.E. The adenylosuccinate synthetase-1 gene is activated in the hypertrophied heart (2002), J. Cell. Mol. Med., 6, 235-243.
[Prade 2000] Prade, L.; Cowan-Jacob, S.W.; Chemla, P.; Potter, S.; Ward, E.; Fonne-Pfister, R. Structures of adenylosuccinate synthetase from Triticum aestivum and Arabidopsis thaliana (2000), J. Mol. Biol., 296, 569-577.
[Eaazhisai 2004] Eaazhisai, K.; Jayalakshmi, R.; Gayathri, P.; Anand, R.P.; Sumathy, K.; Balaram, H.; Murthy, M.R. Crystal structure of fully ligated adenylosuccinate synthetase from Plasmodium falciparum (2004), J. Mol. Biol., 335, 1251-1264.
[Schmitzer 2000] Schmitzer, P.R.; Graupner, P.R.; Chapin, E.L.; Fields, S.C.; Gilbert, J.R.; Gray, J.A.; Peacock, C.L.; Gerwick, B.C. Ribofuranosyl triazolone: A natural product herbicide with activity on adenylosuccinate synthetase following phosphorylation (2000), J. Nat. Prod., 63, 777-781.
[Jayalakshmi 2002] Jayalakshmi, R.; Sumathy, K.; Balaram, H. Purification and characterization of recombinant Plasmodium falciparum adenylosuccinate synthetase expressed in Escherichia coli (2002), Protein Expr. Purif., 25, 65-72.
[Raman 2004] Raman, J.; Mehrotra, S.; Anand, R.P.; Balaram, H. Unique kinetic mechanism of Plasmodium falciparum adenylosuccinate synthetase (2004), Mol. Biochem. Parasitol., 138, 1-8.
[Sun 2005] Sun, H.; Li, N.; Wang, X.; Chen, T.; Shi, L.; Zhang, L.; Wang, J.; Wan, T.; Cao, X. Molecular cloning and characterization of a novel muscle adenylosuccinate synthetase, AdSSL1, from human bone marrow stromal cells (2005), Mol. Cell. Biochem., 269, 85-94.
[Iancu 2006] Iancu, C.V.; Zhou, Y.; Borza, T.; Fromm, H.J.; Honzatko, R.B. Cavitation as a mechanism of substrate discrimination by adenylosuccinate synthetases (2006), Biochemistry, 45, 11703-11711.
[Li 2007] Li, X.; Zhu, Z.; Mo, D.; Wang, H.; Yang, S.; Zhao, S.; Li, K. Comparative molecular characterization of ADSS1 and ADSS2 genes in pig (Sus scrofa) (2007), Comp. Biochem. Physiol. B, 147B, 271-277.
[Pimkin 2008] Pimkin, M.; Markham, G.D. The CBS subdomain of inosine 5-monophosphate dehydrogenase regulates purine nucleotide turnover (2008), Mol. Microbiol., 68, 342-359.
[Zhang 2008] Zhang, F.; Sham, P.C.; Fan, H.; Xu, Y.; Huang, X.; So, H.; Song, Y.; Liu, P. An association study of ADSS gene polymorphisms with schizophrenia (2008), Behav. Brain Funct., 4, 39.
[Mehrotra 2008] Mehrotra, S.; Balaram, H. Methanocaldococcus jannaschii adenylosuccinate synthetase: Studies on temperature dependence of catalytic activity and structural stability (2008), Biochim. Biophys. Acta, 1784, 2019-2028.
[Oestreicher 2008] Oestreicher, N.; Ribard, C.; Scazzocchio, C. The nadA gene of Aspergillus nidulans, encoding adenine deaminase, is subject to a unique regulatory pattern (2008), Fungal Genet. Biol., 45, 760-775.
[Honore 2008] Honore, B.; Buus, S.; Claesson, M.H. Identification of differentially expressed proteins in spontaneous thymic lymphomas from knockout mice with deletion of p53 (2008), Proteome Sci., 6, 18.
[Miller 2009] Miller, J.C.; Blake, D.C.; Herzog, C.R. Adenylosuccinate synthetase 1 gene is a novel target of deletion in lung adenocarcinoma (2009), Mol. Carcinog., 48, 1116-1122.
[Mehrotra 2010] Mehrotra, S.; Mylarappa, B.N.; Iyengar, P.; Balaram, H. Studies on active site mutants of P. falciparum adenylosuccinate synthetase: insights into enzyme catalysis and activation (2010), Biochim. Biophys. Acta, 1804, 1996-2002.
[Hitomi 2011] Hitomi, Y.; Cirulli, E.T.; Fellay, J.; McHutchison, J.G.; Thompson, A.J.; Gumbs, C.E.; Shianna, K.V.; Urban, T.J.; Goldstein, D.B. Inosine triphosphate protects against ribavirin-induced adenosine triphosphate loss by adenylosuccinate synthase function (2011), Gastroenterology, 140, 1314-1321.
[Wang 2011] Wang, X.; Akasaka, R.; Takemoto, C.; Morita, S.; Yamaguchi, M.; Terada, T.; Shirozu, M.; Yokoyama, S.; Chen, S.; Si, S.; Xie, Y. Overexpression, purification, crystallization and preliminary crystallographic studies of a hyperthermophilic adenylosuccinate synthetase from Pyrococcus horikoshii OT3 (2011), Acta Crystallogr. Sect. F, 67, 1551-1555.
[Bouyoub 1996] Bouyoub, A.; Barbier, G.; Forterre, P.; Labedan, B. The adenylosuccinate synthetase from the hyperthermophilic archaeon Pyrococcus species displays unusual structural features (1996), J. Mol. Biol., 261, 144-154.
[Blundell 2013] Blundell, R.D.; Williams, S.J.; Morrow, C.A.; Ericsson, D.J.; Kobe, B.; Fraser, J.A. Purification, crystallization and preliminary X-ray analysis of adenylosuccinate synthetase from the fungal pathogen Cryptococcus neoformans (2013), Acta Crystallogr. Sect. F, 69, 1033-1036.
[Mehrotra 2007] Mehrotra, S.; Balaram, H. Kinetic characterization of adenylosuccinate synthetase from the thermophilic archaea Methanocaldococcus jannaschii (2007), Biochemistry, 46, 12821-12832.
[Vemparala 2011] Vemparala, S.; Mehrotra, S.; Balaram, H. Role of loop dynamics in thermal stability of mesophilic and thermophilic adenylosuccinate synthetase: a molecular dynamics and normal mode analysis study (2011), Biochim. Biophys. Acta, 1814, 630-637.
[Mehrotra 2012] Mehrotra, S.; B Ningappa, M.; Raman, J.; Anand, R.P.; Balaram, H. Mutational analysis of cysteine 328 and cysteine 368 at the interface of Plasmodium falciparum adenylosuccinate synthetase (2012), Biochim. Biophys. Acta, 1824, 589-597.
[Karnawat 2016] Karnawat, V.; Mehrotra, S.; Balaram, H.; Puranik, M. Exquisite modulation of the active site of Methanocaldococcus jannaschii adenylosuccinate synthetase in forward reaction complexes (2016), Biochemistry, 55, 2491-2499 .
[Nomura 2014] Nomura, Y.; Nozawa, A.; Tozawa, Y. Biochemical analyses of ppGpp effect on adenylosuccinate synthetases, key enzymes in purine biosynthesis in rice (2014), Biosci. Biotechnol. Biochem., 78, 1022-1025 .
[Wang 2016] Wang, X.; Wang, G.; Li, X.; Fu, J.; Chen, T.; Wang, Z.; Zhao, X. Directed evolution of adenylosuccinate synthetase from Bacillus subtilis and its application in metabolic engineering (2016), J. Biotechnol., 231, 115-121 .